Organism: Homo sapiens
Source: HTRIdb
Content: experimentally verified transcription factor binding to human genes, grouped by technique and paper

Chromatin Immunoprecipitation, PMID 16567799 (2):
CYP1A1, CYP1B1

Chromatin Immunoprecipitation, PMID 16940443 (1):
- CYP19A1 (cytochrome P450 family 19 subfamily A member 1)

Transcription factor: BRCA1 (BRCA1 DNA repair associated)
